geranylgeranyl-bacteriochlorophyll a (cpd25556) in ModelSEED biochemistry

formula C55H68MgN4O6, charge 0, mass 904.0; SMILES CC[C@H]1C2=Cc3c(C)c4c5[n]3[Mg]36<-[N]7=C(C=c8c(C)c(C(C)=O)c([n]83)=CC(=[N]->62)[C@@H]1C)[C@@H](C)[C@H](CCC(=O)OC/C=C(\C)CC/C=C(\C)CC/C=C(\C)CCC=C(C)C)C7=C5C(C(=O)OC)C4=O

Synonyms: geranylgeranyl bacteriochlorophyllide a

MetaCyc CPD-9088

Formed in:
- Geranylgeranyl diphosphate + Bacteriochlorophyllide a <=> PPi + geranylgeranyl-bacteriochlorophyll a (rxn25150, EC 2.5.1.133)
- 3 NADP + Bacterio-chlorophyll a <=> 3 NADPH + 3 H+ + geranylgeranyl-bacteriochlorophyll a (rxn47100)
Consumed in:
- NADPH + H+ + geranylgeranyl-bacteriochlorophyll a <=> NADP + dihydrogeranylgeranyl-bacteriochlorophyll a (rxn25152)